rbfox1l (ZFIN:ZDB-GENE-040923-2)
GO-CAM causal activity model. Organism: Danio rerio.

Annotated activities:
- rbfox1l has RNA binding [PMID 12574126]
- rbfox1l acts causally upstream of or within cardiac muscle cell development [PMID 21925157]
- rbfox1l acts causally upstream of or within skeletal muscle fiber development [PMID 21925157]
- rbfox1l acts causally upstream of or within regulation of RNA splicing [PMID 21925157]
- rbfox1l acts causally upstream of or within RNA splicing [PMID 12574126]
- rbfox1l acts causally upstream of or within heart process [PMID 26619120]
Other statements:
- rbfox1l (located in nucleus) [PMID 12574126]